Regulon: T-box(Thr) regulon
Species: Lactobacillus salivarius subsp. salivarius UCC118
Database: RegPrecise 3
Biological process: Amino acid metabolism
Effector: Thr-tRNA
Regulator family: RF00230
Regulog: T-box(Thr) - Lactobacillaceae
Regulator type: RNA regulatory element
Size: 1 genes in 1 operons
Method: comparative genomics reconstruction; positions are relative to the first gene's start codon

Regulated operons:
Operon thrS
  Element: TGTAGATTTTGTGAA... at -263 (score 50.8)
  thrS (LSL_0494): Threonyl-tRNA synthetase (EC 6.1.1.3)
